Fatty acid biosynthesis in Sodalis glossinidius (strain morsitans)

Class: Lipid metabolism

Member: Acyl carrier protein, gene acpP (SG1061), UniProt Q2NU39
  Location: Cytoplasm
  Function: Carrier of the growing fatty acid chain in fatty acid biosynthesis.
  Evidence for the pathway: by sequence model
Member: 3-hydroxydecanoyl-[acyl-carrier-protein] dehydratase, gene fabA (SG1026), UniProt Q2NU74, EC 4.2.1.59, 5.3.3.14
  a (3R)-hydroxyacyl-[ACP] = a (2E)-enoyl-[ACP] + H2O [RHEA:13097]
  (3R)-hydroxydecanoyl-[ACP] = (2E)-decenoyl-[ACP] + H2O [RHEA:41860]
  (2E)-decenoyl-[ACP] = (3Z)-decenoyl-[ACP] [RHEA:23568]
  Location: Cytoplasm
  Function: Necessary for the introduction of cis unsaturation into fatty acids. Catalyzes the dehydration of (3R)-3-hydroxydecanoyl-ACP to E-(2)-decenoyl-ACP and then its isomerization to Z-(3)-decenoyl-ACP. Can catalyze the dehydratase reaction for beta-hydroxyacyl-ACPs with saturated chain lengths up to 16:0, being most active on intermediate chain length.
  Evidence for the pathway: by sequence model
Member: Beta-ketoacyl-[acyl-carrier-protein] synthase III, gene fabH (SG1058), UniProt Q2NU42, EC 2.3.1.180
  malonyl-[ACP] + acetyl-CoA + H(+) = 3-oxobutanoyl-[ACP] + CO2 + CoA [RHEA:12080]
  Location: Cytoplasm
  Function: Catalyzes the condensation reaction of fatty acid synthesis by the addition to an acyl acceptor of two carbons from malonyl-ACP. Catalyzes the first condensation reaction which initiates fatty acid synthesis and may therefore play a role in governing the total rate of fatty acid production. Possesses both acetoacetyl-ACP synthase and acetyl transacylase activities. Its substrate specificity determines the biosynthesis of branched-chain and/or straight-chain of fatty acids.
  Evidence for the pathway: by sequence model
